Organism: Pseudomonas aeruginosa PAO1
Location: Cytoplasmic
Specific function: hydrolase activity

Protein: conserved hypothetical protein (PA0990)